Genome sequencing and comparative analysis of Ficus benghalensis and Ficus religiosa species reveal evolutionary mechanisms of longevity
Genome sequencing and comparative analysis of Ficus benghalensis and Ficus religiosa species reveal evolutionary mechanisms of longevity. Abhisek Chakraborty, et al. iScience. 2022 Oct 21;25(10):105100. PMC9508489, F4

Evolutionary signatures in auxin signaling and plant senescence regulatory pathways(A) Adaptive evolution of auxin biosynthesis and signaling pathway in F. benghalensis.(B) Adaptive evolution of auxin biosynthesis and signaling pathway in F. religiosa.(C) Adaptive evolution of genes involved in regulating senescence in F. benghalensis.(D) Adaptive evolution of genes involved in regulating senescence in F. religiosa.
